Pathway figure: C. elegans detects pathogen-induced translational inhibition to activate immune signaling
Paper: C. elegans detects pathogen-induced translational inhibition to activate immune signaling. Tiffany L. Dunbar, et al. Cell Host Microbe. ;11(4):375-386. PMC3334869, F7
Possible Homo sapiens genes, matched automatically to the figure's text: SLC39A2, ACOD1

Caption: (A) Endocytosis of P. aeruginosa toxins causes translational inhibition, which activates zip-2 immune response pathway. (B) zip-2/irg-1 pathway is activated by disruption of several core host processes. See Discussion for details.
